ModelSEED biochemistry: compounds

Difenoconazole (cpd19723): formula C19H17Cl2N3O3, charge 0, mass 405.0; SMILES CC1COC(Cn2cncn2)(c2ccc(Oc3ccc(Cl)cc3)cc2Cl)O1; InChIKey BQYJATMQXGBDHF-UHFFFAOYSA-N; KEGG C18459
Echlomezole (cpd19724): formula C5H5Cl3N2OS, charge 0, mass 246.0; SMILES CCOc1nc(C(Cl)(Cl)Cl)ns1; InChIKey KQTVWCSONPJJPE-UHFFFAOYSA-N; synonyms Etridiazole; KEGG C18460
Fenbuconazole (cpd19725): formula C19H17ClN4, charge 0, mass 336.0; SMILES N#CC(CCc1ccc(Cl)cc1)(Cn1cncn1)c1ccccc1; InChIKey RQDJADAKIFFEKQ-UHFFFAOYSA-N; KEGG C18461
Fludioxonil (cpd19726): formula C12H6F2N2O2, charge 0, mass 248.0; SMILES N#Cc1c[nH]cc1-c1cccc2c1OC(F)(F)O2; InChIKey MUJOIMFVNIBMKC-UHFFFAOYSA-N; KEGG C18462
Flonicamid (cpd19727): formula C9H6F3N3O, charge 0, mass 229.0; SMILES N#CCNC(=O)c1cnccc1C(F)(F)F; InChIKey RLQJEEJISHYWON-UHFFFAOYSA-N; KEGG C18463
Fluopicolide (cpd19728): formula C14H8Cl3F3N2O, charge 0, mass 382.0; SMILES O=C(NCc1ncc(C(F)(F)F)cc1Cl)c1c(Cl)cccc1Cl; InChIKey GBOYJIHYACSLGN-UHFFFAOYSA-N; KEGG C18464
Flurprimidol (cpd19729): formula C15H15F3N2O2, charge 0, mass 312.0; SMILES CC(C)C(O)(c1ccc(OC(F)(F)F)cc1)c1cncnc1; InChIKey VEVZCONIUDBCDC-UHFFFAOYSA-N; KEGG C18465
Hexaconazole (cpd19730): formula C14H17Cl2N3O, charge 0, mass 313.0; SMILES CCCCC(O)(Cn1cncn1)c1ccc(Cl)cc1Cl; InChIKey STMIIPIFODONDC-UHFFFAOYSA-N; KEGG C18466
Hexythiazox (cpd19731): formula C17H21ClN2O2S, charge 0, mass 352.0; SMILES C[C@H]1[C@H](c2ccc(Cl)cc2)SC(=O)N1C(=O)NC1CCCCC1; InChIKey XGWIJUOSCAQSSV-XHDPSFHLSA-N; KEGG C18467
Imibenconazole (cpd19732): formula C17H13Cl3N4S, charge 0, mass 410.0; SMILES Clc1ccc(CS/C(Cn2cncn2)=N\c2ccc(Cl)cc2Cl)cc1; InChIKey AGKSTYPVMZODRV-QJOMJCCJSA-N; KEGG C18468
Imicyafos (cpd19733): formula C11H21N4O2PS, charge 0, mass 304.0; SMILES CCCSP(=O)(OCC)N1CCN(CC)/C1=N\C#N; InChIKey PPCUNNLZTNMXFO-ACCUITESSA-N; KEGG C18469
Indanofan (cpd19734): formula C20H17ClO3, charge 0, mass 340.0; SMILES CCC1(CC2(c3cccc(Cl)c3)CO2)C(=O)c2ccccc2C1=O; InChIKey PMAAYIYCDXGUAP-UHFFFAOYSA-N; KEGG C18470
Ipconazole (cpd19735): formula C18H24ClN3O, charge 0, mass 333.0; SMILES CC(C)C1CCC(Cc2ccc(Cl)cc2)C1(O)Cn1cncn1; InChIKey QTYCMDBMOLSEAM-UHFFFAOYSA-N; KEGG C18471
L-Capreomycidine (cpd19736): formula C6H12N4O2, charge 0, mass 172.0; SMILES NC1=[NH+]CC[C@H]([C@H](N)C(=O)[O-])N1; InChIKey XHNWDEHKMJLKGG-DMTCNVIQSA-N; synonyms (2S)-azaniumyl[(4R)-2-iminiohexahydropyrimidin-4-yl]acetate; (2S,3R)-Capreomycidine; (2S,3R)-capreo-mycidine 5; (2S,3R)-capreomycidine; (S)-2-Amino-2-[(R)-2-iminohexahydropyrimidin-4-yl]acetic acid; KEGG C18472; MetaCyc CPD-15414; ChEBI 75665; reaction: beta-Hydroxyarginine => H2O + H+ + L-Capreomycidine (rxn16205)
Maleic hydrazide (cpd19738): formula C4H3N2O2, charge -1, mass 112.0; SMILES O=c1ccc(=O)[nH][n-]1; InChIKey LHOSSWLRSLAMMD-UHFFFAOYSA-M; KEGG C18474
Mepiquat chloride (cpd19739): formula C7H16ClN, charge 0; SMILES C[N+]1(C)CCCCC1.[Cl-]; InChIKey VHOVSQVSAAQANU-UHFFFAOYSA-M; KEGG C18475
Metconazole (cpd19740): formula C17H22ClN3O, charge 0, mass 319.0; SMILES CC1(C)CCC(Cc2ccc(Cl)cc2)C1(O)Cn1cncn1; InChIKey XWPZUHJBOLQNMN-UHFFFAOYSA-N; KEGG C18476
Myclobutanil (cpd19741): formula C15H17ClN4, charge 0, mass 288.0; SMILES CCCCC(C#N)(Cn1cncn1)c1ccc(Cl)cc1; InChIKey HZJKXKUJVSEEFU-UHFFFAOYSA-N; KEGG C18477
Oxyquinoline sulfate (cpd19742): formula C18H14N2O6S, charge -2; SMILES O=S(=O)([O-])[O-].Oc1cccc2cccnc12.Oc1cccc2cccnc12; InChIKey YYVFXSYQSOZCOQ-UHFFFAOYSA-L; KEGG C18478
Paclobutrazol (cpd19743): formula C15H20ClN3O, charge 0, mass 293.0; SMILES CC(C)(C)[C@H](O)[C@H](Cc1ccc(Cl)cc1)n1cncn1; InChIKey RMOGWMIKYWRTKW-UONOGXRCSA-N; synonyms caswell No. 628C; clipper 50WP; friazole; KEGG C18479; MetaCyc CPD-6970
Pefurazoate (cpd19744): formula C18H23N3O4, charge 0, mass 345.0; SMILES C=CCCCOC(=O)C(CC)N(Cc1ccco1)C(=O)n1ccnc1; InChIKey WBTYBAGIHOISOQ-UHFFFAOYSA-N; KEGG C18480
Penoxsulam (cpd19745): formula C16H13F5N5O5S, charge -1, mass 482.0; SMILES COc1cnc(OC)n2nc([N-]S(=O)(=O)c3c(OCC(F)F)cccc3C(F)(F)F)nc12; InChIKey CFZUXHPHMCTICE-UHFFFAOYSA-N; KEGG C18481
Penthiopyrad (cpd19746): formula C16H20F3N3OS, charge 0, mass 359.0; SMILES CC(C)CC(C)c1sccc1NC(=O)c1cn(C)nc1C(F)(F)F; InChIKey PFFIDZXUXFLSSR-UHFFFAOYSA-N; KEGG C18482
Probenazole (cpd19747): formula C10H9NO3S, charge 0, mass 223.0; SMILES C=CCOC1=NS(=O)(=O)c2ccccc21; InChIKey WHHIPMZEDGBUCC-UHFFFAOYSA-N; KEGG C18483
Pyridalyl (cpd19748): formula C18H14Cl4F3NO3, charge 0, mass 489.0; SMILES FC(F)(F)c1cccc(OCCCOc2c(Cl)cc(OCC=C(Cl)Cl)cc2Cl)n1; InChIKey UBSUICNYBBPFHD-UHFFFAOYSA-N; KEGG C18484
Pyriftalid (cpd19749): formula C15H14N2O4S, charge 0, mass 318.0; SMILES COc1cc(OC)nc(Sc2cccc3c2C(=O)OC3C)n1; InChIKey RRKHIAYNPVQKEF-UHFFFAOYSA-N; KEGG C18485
Pyriminobac-methyl (cpd19750): formula C17H19N3O6, charge 0, mass 361.0; SMILES CO/N=C(\C)c1cccc(Oc2nc(OC)cc(OC)n2)c1C(=O)OC; InChIKey USSIUIGPBLPCDF-KEBDBYFISA-N; KEGG C18486
Pyroquilon (cpd19751): formula C11H11NO, charge 0, mass 173.0; SMILES O=C1CCc2cccc3c2N1CC3; InChIKey XRJLAOUDSILTFT-UHFFFAOYSA-N; KEGG C18487
Spiromesifen (cpd19752): formula C23H30O4, charge 0, mass 370.0; SMILES Cc1cc(C)c(C2=C(OC(=O)CC(C)(C)C)C3(CCCC3)OC2=O)c(C)c1; InChIKey GOLXNESZZPUPJE-UHFFFAOYSA-N; KEGG C18488
Tebuconazole (cpd19753): formula C16H22ClN3O, charge 0, mass 307.0; SMILES CC(C)(C)C(O)(CCc1ccc(Cl)cc1)Cn1cncn1; InChIKey PXMNMQRDXWABCY-UHFFFAOYSA-N; synonyms 1-(4-chlorophenyl)-4,4-dimethyl-3-(1H-1,2,4-triazol-1-ylmethyl)-3-pentanol; KEGG C18489; MetaCyc CPD-17687
Tetraconazole (cpd19754): formula C13H11Cl2F4N3O, charge 0, mass 371.0; SMILES FC(F)C(F)(F)OCC(Cn1cncn1)c1ccc(Cl)cc1Cl; InChIKey LQDARGUHUSPFNL-UHFFFAOYSA-N; KEGG C18490
Tolfenpyrad (cpd19755): formula C21H22ClN3O2, charge 0, mass 383.0; SMILES CCc1nn(C)c(C(=O)NCc2ccc(Oc3ccc(C)cc3)cc2)c1Cl; InChIKey WPALTCMYPARVNV-UHFFFAOYSA-N; KEGG C18491
Tricyclazole (cpd19756): formula C9H7N3S, charge 0, mass 189.0; SMILES Cc1cccc2sc3nncn3c12; InChIKey DQJCHOQLCLEDLL-UHFFFAOYSA-N; KEGG C18492
Triflumizole (cpd19757): formula C15H15ClF3N3O, charge 0, mass 345.0; SMILES CCCOC/C(=N\c1ccc(Cl)cc1C(F)(F)F)n1ccnc1; InChIKey HSMVPDGQOIQYSR-KGENOOAVSA-N; KEGG C18493
Uniconazole P (cpd19758): formula C15H18ClN3O, charge 0, mass 291.0; SMILES CC(C)(C)[C@H](O)/C(=C\c1ccc(Cl)cc1)n1cncn1; InChIKey YNWVFADWVLCOPU-MAUPQMMJSA-N; synonyms uniconazole-P; KEGG C18494; MetaCyc CPD-7770
Etoxazole (cpd19759): formula C21H23F2NO2, charge 0, mass 359.0; SMILES CCOc1cc(C(C)(C)C)ccc1C1COC(c2c(F)cccc2F)=N1; InChIKey IXSZQYVWNJNRAL-UHFFFAOYSA-N; KEGG C18495
Oxadiazon (cpd19760): formula C15H18Cl2N2O3, charge 0, mass 344.0; SMILES CC(C)Oc1cc(-n2nc(C(C)(C)C)oc2=O)c(Cl)cc1Cl; InChIKey CHNUNORXWHYHNE-UHFFFAOYSA-N; KEGG C18496
Cafenstrole (cpd19761): formula C16H22N4O3S, charge 0, mass 350.0; SMILES CCN(CC)C(=O)n1cnc(S(=O)(=O)c2c(C)cc(C)cc2C)n1; InChIKey HFEJHAAIJZXXRE-UHFFFAOYSA-N; KEGG C18497
Cymoxanil (cpd19762): formula C7H10N4O3, charge 0, mass 198.0; SMILES CCNC(=O)NC(=O)/C(C#N)=N/OC; InChIKey XERJKGMBORTKEO-VZUCSPMQSA-N; KEGG C18498
Dimethenamid (cpd19763): formula C12H18ClNO2S, charge 0, mass 275.0; SMILES COCC(C)N(C(=O)CCl)c1c(C)csc1C; InChIKey JLYFCTQDENRSOL-UHFFFAOYSA-N; KEGG C18499
Etobenzanid (cpd19764): formula C16H15Cl2NO3, charge 0, mass 339.0; SMILES CCOCOc1ccc(C(=O)Nc2cccc(Cl)c2Cl)cc1; InChIKey ICWUMLXQKFTJMH-UHFFFAOYSA-N; KEGG C18500
Fentrazamide (cpd19765): formula C16H20ClN5O2, charge 0, mass 349.0; SMILES CCN(C(=O)n1nnn(-c2ccccc2Cl)c1=O)C1CCCCC1; InChIKey LLQPHQFNMLZJMP-UHFFFAOYSA-N; KEGG C18501
Flutolanil (cpd19766): formula C17H16F3NO2, charge 0, mass 323.0; SMILES CC(C)Oc1cccc(NC(=O)c2ccccc2C(F)(F)F)c1; InChIKey PTCGDEVVHUXTMP-UHFFFAOYSA-N; synonyms N-(3-Isopropoxyphenyl)-2-(trifluoromethyl)benzamide; Folistar; Moncut; Prostar; KEGG C18502; MetaCyc CPD-15890
Furametpyr (cpd19767): formula C17H20ClN3O2, charge 0, mass 333.0; SMILES Cc1nn(C)c(Cl)c1C(=O)Nc1cccc2c1C(C)OC2(C)C; InChIKey NRTLIYOWLVMQBO-UHFFFAOYSA-N; KEGG C18503
Isoxaben (cpd19768): formula C18H24N2O4, charge 0, mass 332.0; SMILES CCC(C)(CC)c1cc(NC(=O)c2c(OC)cccc2OC)on1; InChIKey PMHURSZHKKJGBM-UHFFFAOYSA-N; KEGG C18504
Thifluzamide (cpd19769): formula C13H6Br2F6N2O2S, charge 0, mass 528.0; SMILES Cc1nc(C(F)(F)F)c(C(=O)Nc2c(Br)cc(OC(F)(F)F)cc2Br)s1; InChIKey WOSNCVAPUOFXEH-UHFFFAOYSA-N; KEGG C18505
Furamethrin (cpd19770): formula C18H22O3, charge 0, mass 286.0; SMILES C#CCc1ccc(COC(=O)C2C(C=C(C)C)C2(C)C)o1; InChIKey FSYXMFXBRJFYBS-UHFFFAOYSA-N; KEGG C18506
Acetamiprid (cpd19771): formula C10H11ClN4, charge 0, mass 222.0; SMILES C/C(=N\C#N)N(C)Cc1ccc(Cl)nc1; InChIKey WCXDHFDTOYPNIE-RIYZIHGNSA-N; KEGG C18507
Clothianidin (cpd19772): formula C6H9ClN5O2S, charge 1, mass 249.0; SMILES C[NH+]=C(NCc1cnc(Cl)s1)N[N+](=O)[O-]; InChIKey PGOOBECODWQEAB-UHFFFAOYSA-O; KEGG C18508
Dinotefuran (cpd19773): formula C7H15N4O3, charge 1, mass 202.0; SMILES C[NH+]=C(NCC1CCOC1)N[N+](=O)[O-]; InChIKey YKBZOVFACRVRJN-UHFFFAOYSA-O; KEGG C18509
Prallethrin (cpd19774): formula C19H24O3, charge 0, mass 300.0; SMILES C#CCC1=C(C)C(OC(=O)C2C(C=C(C)C)C2(C)C)CC1=O; InChIKey SMKRKQBMYOFFMU-UHFFFAOYSA-N; KEGG C18510
Nitenpyram (cpd19775): formula C11H15ClN4O2, charge 0, mass 270.0; SMILES CCN(Cc1ccc(Cl)nc1)/C(=C/[N+](=O)[O-])NC; InChIKey CFRPSFYHXJZSBI-DHZHZOJOSA-N; KEGG C18511
Thiacloprid (cpd19776): formula C10H9ClN4S, charge 0, mass 252.0; SMILES N#C/N=C1\SCCN1Cc1ccc(Cl)nc1; InChIKey HOKKPVIRMVDYPB-UVTDQMKNSA-N; KEGG C18512
Thiamethoxam (cpd19777): formula C8H10ClN5O3S, charge 0, mass 291.0; SMILES CN1COCN(Cc2cnc(Cl)s2)/C1=N/[N+](=O)[O-]; InChIKey NWWZPOKUUAIXIW-DHZHZOJOSA-N; KEGG C18513
Chlorophacinone (cpd19778): formula C23H14ClO3, charge -1, mass 373.0; SMILES O=C1c2ccccc2C(=O)[C-]1C(=O)C(c1ccccc1)c1ccc(Cl)cc1; InChIKey ZBGJTRKXGCUUTE-UHFFFAOYSA-N; KEGG C18514
Chromafenozide (cpd19779): formula C24H30N2O3, charge 0, mass 394.0; SMILES Cc1cc(C)cc(C(=O)N(NC(=O)c2ccc3c(c2C)CCCO3)C(C)(C)C)c1; InChIKey HPNSNYBUADCFDR-UHFFFAOYSA-N; KEGG C18515
Cyflufenamid (cpd19780): formula C20H17F5N2O2, charge 0, mass 412.0; SMILES O=C(Cc1ccccc1)N=C(NOCC1CC1)c1c(C(F)(F)F)ccc(F)c1F; InChIKey ACMXQHFNODYQAT-UHFFFAOYSA-N; KEGG C18516
Cyflumetofen (cpd19781): formula C24H24F3NO4, charge 0, mass 447.0; SMILES COCCOC(=O)C(C#N)(C(=O)c1ccccc1C(F)(F)F)c1ccc(C(C)(C)C)cc1; InChIKey AWSZRJQNBMEZOI-UHFFFAOYSA-N; KEGG C18517
Diclocymet (cpd19782): formula C15H18Cl2N2O, charge 0, mass 312.0; SMILES C[C@@H](NC(=O)C(C#N)C(C)(C)C)c1ccc(Cl)cc1Cl; InChIKey YEJGPFZQLRMXOI-PKEIRNPWSA-N; KEGG C18518
Fenoxanil (cpd19783): formula C15H18Cl2N2O2, charge 0, mass 328.0; SMILES CC(Oc1ccc(Cl)cc1Cl)C(=O)NC(C)(C#N)C(C)C; InChIKey IUOKJNROJISWRO-UHFFFAOYSA-N; KEGG C18519
Flubendiamide (cpd19784): formula C23H22F7IN2O4S, charge 0, mass 682.0; SMILES Cc1cc(C(F)(C(F)(F)F)C(F)(F)F)ccc1NC(=O)c1ccc(I)c(C(=O)NC(C)(C)CS(C)(=O)=O)c1; InChIKey RKJQJYZYGJTNNB-UHFFFAOYSA-N; KEGG C18520
Flusulfamide (cpd19785): formula C13H6Cl2F3N2O4S, charge -1, mass 414.0; SMILES O=[N+]([O-])c1ccc([N-]S(=O)(=O)c2ccc(Cl)c(C(F)(F)F)c2)c(Cl)c1; InChIKey BYMLOJQZXZHSNN-UHFFFAOYSA-N; KEGG C18521
Mandipropamid (cpd19786): formula C23H22ClNO4, charge 0, mass 411.0; SMILES C#CCOc1ccc(CCNC(=O)C(OCC#C)c2ccc(Cl)cc2)cc1OC; InChIKey KWLVWJPJKJMCSH-UHFFFAOYSA-N; KEGG C18522
Metaflumizone (cpd19787): formula C24H16F6N4O2, charge 0, mass 506.0; SMILES N#Cc1ccc(C/C(=N/NC(=O)Nc2ccc(OC(F)(F)F)cc2)c2cccc(C(F)(F)F)c2)cc1; InChIKey MIFOMMKAVSCNKQ-HWIUFGAZSA-N; KEGG C18523
Empenthrin (cpd19788): formula C18H26O2, charge 0, mass 274.0; SMILES C#CC(OC(=O)C1C(C=C(C)C)C1(C)C)/C(C)=C/CC; InChIKey YUGWDVYLFSETPE-JLHYYAGUSA-N; KEGG C18524
Methoxyfenozide (cpd19789): formula C22H28N2O3, charge 0, mass 368.0; SMILES COc1cccc(C(=O)NN(C(=O)c2cc(C)cc(C)c2)C(C)(C)C)c1C; InChIKey QCAWEPFNJXQPAN-UHFFFAOYSA-N; KEGG C18525
Tebufenozide (cpd19790): formula C22H28N2O2, charge 0, mass 352.0; SMILES CCc1ccc(C(=O)NN(C(=O)c2cc(C)cc(C)c2)C(C)(C)C)cc1; InChIKey QYPNKSZPJQQLRK-UHFFFAOYSA-N; KEGG C18526
Fluazifop (cpd19791): formula C15H11F3NO4, charge -1, mass 327.0; SMILES CC(Oc1ccc(Oc2ccc(C(F)(F)F)cn2)cc1)C(=O)[O-]; InChIKey YUVKUEAFAVKILW-UHFFFAOYSA-M; KEGG C18527